Hoxa1: innate immunity interactions
Curated in InnateDB. Organism: Mus musculus.

Hoxa1 interacts with Irf8 (physical association; Hoxa1 dna). chromatin immunoprecipitation array, macrophage, ascites, PMID 21731497
Hoxa1 physically interacts with Hoxa1 (physical interaction; Hoxa1 dna, Hoxa1 dna). pull down, PMID 19115252
Hoxa1 physically interacts with Pbx1 (physical interaction; Hoxa1 dna). two hybrid, PMID 20211142; pull down, PMID 19115252; bimolecular fluorescence complementation, PMID 22745600